Aminopterin sodium (INN)
KEGG drug D02527

Properties
Formula: C19H18N8O5. 2Na
Exact mass: 484.1196
Mol weight: 484.38

Efficacy
Antineoplastic, Antimetabolite

Class
Antineoplastic
DG02018  Antimetabolite
DG01978  Folic acid analog
DG01930  Dihydrofolate reductase inhibitor

Classification
Drug groups > Antineoplastic > DG02018  Antimetabolite > DG01978  Folic acid analog > DG01930  Dihydrofolate reductase inhibitor

Cross-references
CAS: 58602-66-7
PubChem: 17396701
LigandBox: D02527
NIKKAJI: J89.991G
